Prolyl 4 hydroxylase (Prolyl 4-hydroxylase)
Signalling relations curated in SPIKE. Organism: Homo sapiens.
a key enzyme in collagen synthesis composed of two identical alpha subunits and two beta subunits. This enzyme is involved in hydroxylation of prolyl residues in preprocollagen.

Complex with members: P4HB, P4HA1
Downstream: Prolyl 4 hydroxylase activates (+) AGO2 by hydroxylation [Qi 2008, PMID 18690212]